# KDM5A
Type: protein
Organism: Homo sapiens
Identifier: P29375
Protein name: Lysine-specific demethylase 5A

Targets:
- KDM5A down-regulates RBPJ/NOTCH (complex) by binding. PMID 20231316
- KDM5A up-regulates the activity of H3-3A by demethylation at Lys5. PMID 30246379
- KDM5A up-regulates the activity of H3-4 by demethylation at Lys5. PMID 30246379
- KDM5A up-regulates the activity of H3C1 by demethylation at Lys5. PMID 30246379
- KDM5A up-regulates the activity of Histone H3 (protein family) by demethylation. PMID 30246379
- KDM5A destabilizes PTEN by transcriptional regulation. PMID 31374292